Organism: Mus musculus
Source: CORUM 5.0

Subunits:
Arrb1
Becn1
Pik3c3

Complex: Arrb1-Becn1-Pik3c3 complex, induced by (OGD) oxygen-glucose deprivation